Reactions with no subsystem in Plasmodium berghei (part 2 of 2)
Subsystem of iAM_Pb448, a genome-scale metabolic model of Plasmodium berghei. It holds 300 reactions and 156 genes.

152. Diacylglycerolacyltransferase (DGATpf_18_1_18_2_lnlccoa)
   Diacylglycerol(plasmodium,C18:1,C18:2) + Linoleic coenzyme A => CoA + 1-(9Z-octadecenoyl)-2,3-di-(9Z,12Z-octadecadienoyl)-sn-glycerol  (cytosol)
   Genes: PBANKA_121620

153. Triacylglycerol acyl hydrolase(18:1/18:2/18:2) (TAGAH_pf_18_1_18_2_18_2)
   H2O + 1-(9Z-octadecenoyl)-2,3-di-(9Z,12Z-octadecadienoyl)-sn-glycerol => Diacylglycerol(plasmodium,C18:1,C18:2) + H+ + Linoleic acid (all cis C18:2) n-6  (cytosol)
   Genes: PBANKA_082490 or PBANKA_092180 or PBANKA_101750

154. Choline phosphotransferase(C18:1,C18:2) (CEPTC_18_1_18_4)
   CDPcholine + Diacylglycerol(plasmodium,C18:1,C18:2) => CMP + H+ + Phosphatidyl choline(plasmodium,C18:1,C18:2)  (cytosol)
   Genes: PBANKA_112700

155. Phospholipase A2(C18:1,C18:2) (PLA2_2_18_1_18_4)
   H2O + Phosphatidyl choline(plasmodium,C18:1,C18:2) => H+ + Linoleic acid (all cis C18:2) n-6 + Lysophosphatidyl choline(plasmodium,C18:1)  (cytosol)
   Genes: PBANKA_030620 or PBANKA_113430 or PBANKA_031530

156. Phosphatidyl cholinephospho lipaseC(C18:1,C18:2) (PCPLC_18_1_18_2)
   H2O + Phosphatidyl choline(plasmodium,C18:1,C18:2) => Choline phosphate + Diacylglycerol(plasmodium,C18:1,C18:2) + H+  (cytosol)
   Genes: PBANKA_121190

157. Ethanolamine phosphotransferase(C18:1,C18:2) (CEPTE_18_1_18_4)
   CDPethanolamine + Diacylglycerol(plasmodium,C18:1,C18:2) => CMP + H+ + Phosphatidyl ethanolamine(plasmodium,C18:1,C18:2)  (cytosol)
   Genes: PBANKA_112700

158. Phospholipase A2(C18:1,C18:2) (PLA2_1_18_1_18_2)
   H2O + Phosphatidyl ethanolamine(plasmodium,C18:1,C18:2) => H+ + Linoleic acid (all cis C18:2) n-6 + Lysophosphatidyl ethanolamine(plasmodium,C18:1)  (cytosol)
   Genes: PBANKA_030620 or PBANKA_113430 or PBANKA_031530

159. Phosphatidyl ethanolamine phospholipaseC(C18:1,C18:2) (PEPLC_18_1_18_2)
   H2O + Phosphatidyl ethanolamine(plasmodium,C18:1,C18:2) => Diacylglycerol(plasmodium,C18:1,C18:2) + Ethanolamine phosphate + H+  (cytosol)
   Genes: PBANKA_121190

160. Diacylglycerol Kinase(C18:1,C18:2) (DAGK_18_1_18_2)
   ATP + Diacylglycerol(plasmodium,C18:1,C18:2) => ADP + H+ + Phosphatidic acid(plasmodium,C18:1,C18:2)  (cytosol)
   Genes: PBANKA_133460 or PBANKA_083120

161. 1-acylglycerol-3-phosphateO-acyl transferase 1(C18:1,C20:4) (AGPAT1_18_1_20_5)
   Lysophosphatidic acid(plasmodium,C18:1) + C20:4-CoA => CoA + Phosphatidic acid(plasmodium,C18:1,C20:4)  (cytosol)
   Genes: PBANKA_130820

162. Phosphatidatecytidylyl transferase(C18:1,C20:4) (CDS_18_1_20_5)
   CTP + H+ + Phosphatidic acid(plasmodium,C18:1,C20:4) => CDP diacylglycerol(plasmodium,C18:1,C20:4) + Diphosphate  (cytosol)
   Genes: PBANKA_103260

163. Phosphatidyl serine syntase(C18:1,C20:4) (PSSA_18_1_20_4)
   CDP diacylglycerol(plasmodium,C18:1,C20:4) + L-Serine => CMP + H+ + Phosphatidyl serine(plasmodium,C18:1,C20:4)  (cytosol)
   Genes: PBANKA_114270

164. Glycerol-3-phosphateacyltransferase(C18:2) (GPAM_pf_18_2)
   Glycerol 3-phosphate + Linoleic coenzyme A => Lysophosphatidic acid(plasmodium,C18:2) + CoA  (cytosol)
   Genes: PBANKA_142850 or PBANKA_141670

165. 1-acylglycerol-3-phosphateO-acyl transferase1(C18:2,C18:2) (AGPAT1_18_2_18_3)
   Lysophosphatidic acid(plasmodium,C18:2) + Linoleic coenzyme A => CoA + Phosphatidic acid(plasmodium,C18:2,C18:2)  (cytosol)
   Genes: PBANKA_130820

166. Phosphatidic acid phosphatase(C18:2,C18:2) (PPAP_18_2_18_3)
   H2O + Phosphatidic acid(plasmodium,C18:2,C18:2) => Diacylglycerol(plasmodium,C18:2,C18:2) + Phosphate  (cytosol)
   Genes: PBANKA_040180

167. Choline phosphotransferase(C18:2,C18:2) (CEPTC_18_2_18_3)
   CDPcholine + Diacylglycerol(plasmodium,C18:2,C18:2) => CMP + H+ + Phosphatidyl choline(plasmodium,C18:2,C18:2)  (cytosol)
   Genes: PBANKA_112700

168. Phospholipase A2(C18:2,C18:2) (PLA2_2_18_2_18_3)
   H2O + Phosphatidyl choline(plasmodium,C18:2,C18:2) => H+ + Linoleic acid (all cis C18:2) n-6 + Lysophosphatidyl choline(plasmodium,C18:2)  (cytosol)
   Genes: PBANKA_030620 or PBANKA_113430 or PBANKA_031530

169. Phosphatidyl cholinephospho lipaseC(C18:2,C18:2) (PCPLC_18_2_18_2)
   H2O + Phosphatidyl choline(plasmodium,C18:2,C18:2) => Choline phosphate + Diacylglycerol(plasmodium,C18:2,C18:2) + H+  (cytosol)
   Genes: PBANKA_121190

170. Ethanolamine phosphotransferase(C18:2,C18:2) (CEPTE_18_2_18_3)
   CDPethanolamine + Diacylglycerol(plasmodium,C18:2,C18:2) => CMP + H+ + Phosphatidyl ethanolamine(plasmodium,C18:2,C18:2)  (cytosol)
   Genes: PBANKA_112700

171. Phospholipase A2(C18:2,C18:2) (PLA2_1_18_2_18_2)
   H2O + Phosphatidyl ethanolamine(plasmodium,C18:2,C18:2) => H+ + Linoleic acid (all cis C18:2) n-6 + Lysophosphatidyl ethanolamine(plasmodium,C18:2)  (cytosol)
   Genes: PBANKA_030620 or PBANKA_113430 or PBANKA_031530

172. Lysophospholipase(lysophosphatidyl ethanolamine,C18:2) (LPASE_2_18_2)
   H2O + Lysophosphatidyl ethanolamine(plasmodium,C18:2) => Sn-Glycero-3-phosphoethanolamine + H+ + Linoleic acid (all cis C18:2) n-6  (cytosol)
   Genes: PBANKA_122030 or PBANKA_122020

173. Phosphatidyl ethanolamine phospholipaseC(C18:2,C18:2) (PEPLC_18_2_18_2)
   H2O + Phosphatidyl ethanolamine(plasmodium,C18:2,C18:2) => Diacylglycerol(plasmodium,C18:2,C18:2) + Ethanolamine phosphate + H+  (cytosol)
   Genes: PBANKA_121190

174. Diacylglycerol Kinase(C18:2,C18:2) (DAGK_18_2_18_2)
   ATP + Diacylglycerol(plasmodium,C18:2,C18:2) => ADP + H+ + Phosphatidic acid(plasmodium,C18:2,C18:2)  (cytosol)
   Genes: PBANKA_133460 or PBANKA_083120

175. GlcN-acylPImannosyltransferase(dol11manp),endoplasmicreticulum(lumpedreaction) (GPIMT11er)
   4 Dolichylphosphate(11subunits)D-mannose + Glucosaminyl-acylphosphatidyl inositol(plasmodium,C18:0,C18:1,inositol-C16:0) => 4 Dolichol(11subunits)phosphate + 4 H+ + Tetramannosyl-glucosaminyl-acylphosphatidyl inositol(plasmodium,C18:0,C18:1,C16:0)  (endoplasmic reticulum)
   Genes: PBANKA_135470

176. H4phosphoethanolaminyltransferase,endoplasmicreticulum (H4ET4er_16_0_16_0)
   Tetramannosyl-glucosaminyl-acylphosphatidyl inositol(plasmodium,C18:0,C18:1,C16:0) + Phosphatidyl ethanolamine(plasmodium,C16:0,C16:0) => Diacylglycerol(plasmodium,C16:0,C16:0) + Mannosyl,phosphoethanolaminyl,trimannosyl-glucosaminyl-acylphosphatidyl inositol(plasmodium,C18:0,C18:1,C16:0)  (endoplasmic reticulum)

177. H4phosphoethanolaminyltransferase,endoplasmicreticulum (H4ET4er_16_0_18_1)
   Tetramannosyl-glucosaminyl-acylphosphatidyl inositol(plasmodium,C18:0,C18:1,C16:0) + Phosphatidyl ethanolamine(plasmodium,C16:0,C18:1) => Diacylglycerol(plasmodium,C16:0,C18:1) + Mannosyl,phosphoethanolaminyl,trimannosyl-glucosaminyl-acylphosphatidyl inositol(plasmodium,C18:0,C18:1,C16:0)  (endoplasmic reticulum)

178. H4phosphoethanolaminyltransferase,endoplasmicreticulum (H4ET4er_16_0_18_2)
   Tetramannosyl-glucosaminyl-acylphosphatidyl inositol(plasmodium,C18:0,C18:1,C16:0) + Phosphatidyl ethanolamine(plasmodium,C16:0,C18:2) => Diacylglycerol(plasmodium,C16:0,C18:2) + Mannosyl,phosphoethanolaminyl,trimannosyl-glucosaminyl-acylphosphatidyl inositol(plasmodium,C18:0,C18:1,C16:0)  (endoplasmic reticulum)

179. H4phosphoethanolaminyltransferase,endoplasmicreticulum (H4ET4er_18_1_18_1)
   Tetramannosyl-glucosaminyl-acylphosphatidyl inositol(plasmodium,C18:0,C18:1,C16:0) + Phosphatidyl ethanolamine(plasmodium,C18:1,C18:1) => Diacylglycerol(plasmodium,C18:1,C18:1) + Mannosyl,phosphoethanolaminyl,trimannosyl-glucosaminyl-acylphosphatidyl inositol(plasmodium,C18:0,C18:1,C16:0)  (endoplasmic reticulum)

180. H4phosphoethanolaminyltransferase,endoplasmicreticulum (H4ET4er_18_1_18_2)
   Tetramannosyl-glucosaminyl-acylphosphatidyl inositol(plasmodium,C18:0,C18:1,C16:0) + Phosphatidyl ethanolamine(plasmodium,C18:1,C18:2) => Diacylglycerol(plasmodium,C18:1,C18:2) + Mannosyl,phosphoethanolaminyl,trimannosyl-glucosaminyl-acylphosphatidyl inositol(plasmodium,C18:0,C18:1,C16:0)  (endoplasmic reticulum)

181. H4phosphoethanolaminyltransferase,endoplasmicreticulum (H4ET4er_18_2_18_2)
   Tetramannosyl-glucosaminyl-acylphosphatidyl inositol(plasmodium,C18:0,C18:1,C16:0) + Phosphatidyl ethanolamine(plasmodium,C18:2,C18:2) => Diacylglycerol(plasmodium,C18:2,C18:2) + Mannosyl,phosphoethanolaminyl,trimannosyl-glucosaminyl-acylphosphatidyl inositol(plasmodium,C18:0,C18:1,C16:0)  (endoplasmic reticulum)

182. GlcN-acylPImannosyltransferase(dol12manp),endoplasmicreticulum(lumpedreaction) (GPIMT12er)
   4 Dolichylphosphate(12subunits)D-mannose + Glucosaminyl-acylphosphatidyl inositol(plasmodium,C18:0,C18:1,inositol-C16:0) => 4 Dolichol(12subunits)phosphate + 4 H+ + Tetramannosyl-glucosaminyl-acylphosphatidyl inositol(plasmodium,C18:0,C18:1,C16:0)  (endoplasmic reticulum)
   Genes: PBANKA_135470

183. HBD1
   Hemoglobin => 4 HemeBoxidized + Polypeptide  (lysosome)
   Genes: PBANKA_093240 or PBANKA_040970 or PBANKA_103440

184. HemozoinSynthase (HMZ)
   8 HemeBoxidized => Hemozoin  (lysosome)
   Genes: PBANKA_131060

185. HBD2 (HBD2_1)
   568 H2O [lysosome] + Polypeptide [lysosome] => 66 L-Alanine [cytosol] + 12 L-Arginine [cytosol] + 22 L-Asparagine [cytosol] + 38 L-Aspartate [cytosol] + 10 L-Cysteine [cytosol] + 10 L-Glutamine [cytosol] + 18 L-Glutamate [cytosol] + 48 Glycine [cytosol] + 40 L-Histidine [cytosol] + 14 L-Isoleucine [cytosol] + 64 L-Leucine [cytosol] + 48 L-Lysine [cytosol] + 8 L-Methionine [cytosol] + 28 L-Phenylalanine [cytosol] + 22 L-Proline [cytosol] + 34 L-Serine [cytosol] + 26 L-Threonine [cytosol] + 6 L-Tryptophan [cytosol] + 12 L-Tyrosine [cytosol] + 48 L-Valine [cytosol]
   Genes: (PBANKA_040970 or PBANKA_103440) and (PBANKA_093240 or PBANKA_113700) and (PBANKA_093130 or PBANKA_146070) and (PBANKA_131810 or PBANKA_141030) and (PBANKA_121370 or PBANKA_124210 or PBANKA_131810 or PBANKA_101020 or PBANKA_130990 or PBANKA_083310 or PBANKA_110710 or PBANKA_070440 or PBANKA_091170 or PBANKA_122620 or PBANKA_110680)

186. Asparagine transaminase (ASNTA)
   2-Oxoglutarate + L-Asparagine <=> Alpha-ketosuccinamate + L-Glutamate  (cytosol)
   Genes: PBANKA_030230

187. Folylpolyglutamatesynthetase(5mthf) (FPGSa)
   5-Methyltetrahydrofolate + 4 ATP + 4 L-Glutamate => Pentaglutamylfolate(5-methyl-THF) + 4 ADP + 4 H+ + 4 Phosphate  (cytosol)
   Genes: PBANKA_134000

188. 2-keto-4-methylthiobutyrate  transamination (UNK7)
   2-keto-4-methylthiobutyrate + L-Histidine => Imidazolepyruvate + L-Methionine  (cytosol)
   Genes: PBANKA_030230

189. S-adenosyl-L-methionine-dependent methyl transferase (SAM_MT)
   S-Adenosyl-L-methionine + L-Methionine => S-Adenosyl-L-homocysteine + S-Methyl-L-methionine  (cytosol)
   Genes: PBANKA_050460 or PBANKA_123700

190. L-lysine oxidase,peroxisomal1.4.3.14 (LYSOXp_1)
   H2O + L-Lysine + O2 => 6-Amino-2-oxohexanoate + Hydrogen peroxide + Ammonium  (cytosol)

191. 2-keto-4-methylthiobutyrate transamination (UNK5_1)
   2-keto-4-methylthiobutyrate + L-Phenylalanine => L-Methionine + Phenylpyruvate  (cytosol)
   Genes: PBANKA_030230

192. Phosphatidyl serine syntase(C20:4,C20:4) (PSSA_20_4_20_4)
   CDP diacylglycerol(plasmodium,C20:4,C20:4) + L-Serine => CMP + H+ + Phosphatidyl serine(plasmodium,C20:4,C20:4)  (cytosol)
   Genes: PBANKA_114270

193. Phosphatidylserine decarboxylase(C20:4,C20:4) (PSD_20_4_20_4)
   H+ + Phosphatidyl serine(plasmodium,C20:4,C20:4) => CO2 + Phosphatidyl ethanolamine(plasmodium,C20:4,C20:4)  (cytosol)
   Genes: PBANKA_082870

194. Phospholipase A2(C20:4,C20:4) (PLA2_1_20_4_20_4)
   H2O + Phosphatidyl ethanolamine(plasmodium,C20:4,C20:4) => Arachidonic acid + H+ + Lysophosphatidyl ethanolamine(plasmodium,C20:4)  (cytosol)
   Genes: PBANKA_030620 or PBANKA_113430 or PBANKA_031530

195. Lysophospholipase(lysophosphatidyl ethanolamine,C20:4) (LPASE_2_20_4)
   H2O + Lysophosphatidyl ethanolamine(plasmodium,C20:4) => Arachidonic acid + Sn-Glycero-3-phosphoethanolamine + H+  (cytosol)
   Genes: PBANKA_122030 or PBANKA_122020

196. 2-keto-4-methylthiobutyrate transamination (UNK6)
   2-keto-4-methylthiobutyrate + L-Tryptophan => Indolepyruvate + L-Methionine  (cytosol)
   Genes: PBANKA_030230

197. Hydroxybenzoateoctaprenyltransferase,mitochondrial (HBZOPTm)
   4-Hydroxybenzoate + All-trans-Octaprenyl diphosphate => 3-Octaprenyl-4-hydroxybenzoate + Diphosphate  (mitochondria)
   Genes: PBANKA_010610

198. Octaprenyl-hydroxybenzoate decarboxylase(mitochondrial) (OPHBDCm)
   3-Octaprenyl-4-hydroxybenzoate + H+ => 2-Octaprenylphenol + CO2  (mitochondria)

199. 2-Octaprenylphenol hydroxylase(NADH,mitochondrial) (OPHHXxm)
   2-Octaprenylphenol + H+ + NADH + O2 => 2-Octaprenyl-6-hydroxyphenol + H2O + NAD+  (mitochondria)

200. 2-octaprenyl-6-hydroxyphenol methylase(mitochondrial) (OHPHMm)
   2-Octaprenyl-6-hydroxyphenol + S-Adenosyl-L-methionine => 2-Octaprenyl-6-methoxyphenol + S-Adenosyl-L-homocysteine + H+  (mitochondria)
   Genes: PBANKA_062180 or PBANKA_081760

201. 2-octaprenyl-6-methoxyphenol hydroxylase(NADH,mitochondrial) (OMPHHXxm)
   2-Octaprenyl-6-methoxyphenol + H+ + NADH + O2 => 2-Octaprenyl-6-methoxy-1,4-benzoquinol + H2O + NAD+  (mitochondria)
   Genes: PBANKA_142230

202. 2-Octaprenyl-6-methoxy-benzoquinol methylase,mitochondrial (OMBZLMm)
   2-Octaprenyl-6-methoxy-1,4-benzoquinol + S-Adenosyl-L-methionine => 2-Octaprenyl-3-methyl-6-methoxy- 1,4-benzoquinol + S-Adenosyl-L-homocysteine + H+  (mitochondria)
   Genes: PBANKA_030270 or PBANKA_100470 or PBANKA_131890

203. 2-Octaprenyl-3-methyl-6-methoxy-1,4-benzoquinol hydroxylase(NADH,mitochondrial) (OMMBLHXxm)
   2-Octaprenyl-3-methyl-6-methoxy- 1,4-benzoquinol + H+ + NADH + O2 => 2-Octaprenyl-3-methyl-5-hydroxy-6-methoxy-1,4-benzoquinol + H2O + NAD+  (mitochondria)

204. 3-Dimethylubiquinonol3-methyltransferase(mitochondrial) (DMQMTm)
   2-Octaprenyl-3-methyl-5-hydroxy-6-methoxy-1,4-benzoquinol + S-Adenosyl-L-methionine => S-Adenosyl-L-homocysteine + H+ + Ubiquinol-8  (mitochondria)
   Genes: PBANKA_062180 or PBANKA_081760

205. 2-Octaprenyl-3-methyl-6-methoxy-1,4-benzoquinol hydroxylase(NADPH,mitochondrial) (OMMBLHXym)
   2-Octaprenyl-3-methyl-6-methoxy- 1,4-benzoquinol + H+ + NADPH + O2 => 2-Octaprenyl-3-methyl-5-hydroxy-6-methoxy-1,4-benzoquinol + H2O + NADP+  (mitochondria)

206. 2-octaprenyl-6-methoxyphenol hydroxylase(NADPH,mitochondrial) (OMPHHXym)
   2-Octaprenyl-6-methoxyphenol + H+ + NADPH + O2 => 2-Octaprenyl-6-methoxy-1,4-benzoquinol + H2O + NADP+  (mitochondria)
   Genes: PBANKA_142230

207. 2-Octaprenylphenol hydroxylase(NADPH,mitochondrial) (OPHHXym)
   2-Octaprenylphenol + H+ + NADPH + O2 => 2-Octaprenyl-6-hydroxyphenol + H2O + NADP+  (mitochondria)

208. 2C-methyl-D-erythritol 2,4 cyclo diphosphate dehydratase(NADP),apicoplast (MECDPDH2yc)
   2-C-methyl-D-erythritol 2,4-cyclodiphosphate + NADPH => 1-hydroxy-2-methyl-2-(E)-butenyl 4-diphosphate + H2O + NADP+  (chloroplast)
   Genes: PBANKA_050700

209. Methyglyoxylate synthase 2(from g3p,apicoplast) (MGSA2c)
   Glyceraldehyde 3-phosphate => Methylglyoxal + Phosphate  (chloroplast)

210. Lactoyl glutathione lyase(apicoplast) (LGTHLc)
   Reduced glutathione + Methylglyoxal => (R)-S-Lactoylglutathione  (chloroplast)
   Genes: PBANKA_010340

211. Hydroxyacylglutathionehydrolase(apicoplast) (GLYOXc)
   H2O + (R)-S-Lactoylglutathione => Reduced glutathione + H+ + D-Lactate  (chloroplast)
   Genes: PBANKA_060440

212. Glutaredoxinreductase,apicoplast (GRXRc)
   Glutaredoxin (oxidized) + 2 Reduced glutathione => Glutaredoxin (reduced) + Oxidized glutathione  (chloroplast)

213. AOPreduction(glutaredoxin,apicoplast) (AOPRc)
   Antioxidant protein(oxidized) + Glutaredoxin (reduced) => Antioxidant protein(reduced) + Glutaredoxin (oxidized)  (chloroplast)
   Genes: PBANKA_021330

214. Hydrogenperoxidereductase(AOP,apicoplast) (AOPRXc)
   Antioxidant protein(reduced) + Hydrogen peroxide => Antioxidant protein(oxidized) + 2 H2O  (chloroplast)
   Genes: PBANKA_021330

215. AOPreduction(plasmoredoxin,apicoplast) (AOPR2c)
   Antioxidant protein(oxidized) + Plasmoredoxin,reduced => Antioxidant protein(reduced) + Plasmoredoxin,oxidized  (chloroplast)
   Genes: PBANKA_021330

216. Glutathioneperoxidase(apicoplast) (GTHP_api)
   2 Reduced glutathione + Hydrogen peroxide <=> Oxidized glutathione + 2 H2O  (chloroplast)
   Genes: PBANKA_061050 or PBANKA_021330

217. Plasmoredoxin reductase(Glutathione,apicoplast) (PLRXRc)
   Oxidized glutathione + Plasmoredoxin,reduced => 2 Reduced glutathione + Plasmoredoxin,oxidized  (chloroplast)

218. Methylglyoxal synthase(apicoplast) (MGSAc)
   Dihydroxyacetone phosphate => Methylglyoxal + Phosphate  (chloroplast)

219. Methyl thioadenosine deaminase (MTAD)
   5-Methylthioadenosine + H2O + H+ => 5-Methylthioinosine + Ammonium  (cytosol)
   Genes: PBANKA_051360

220. Purine-nucleoside phosphorylase(5MTI) (PUNP8_1)
   5-Methylthioinosine + Phosphate <=> 5-Methylthio-5-deoxy-D-ribose 1-phosphate + Hypoxanthine  (cytosol)
   Genes: PBANKA_111300

221. NADH dehydrogenase,mitochondrial (NADH2_mq4m)
   H+ + Menaquinone4 + NADH => Menaquinol4 + NAD+  (mitochondria)
   Genes: PBANKA_081600

222. N-Methyl tyramine methyl transferase(apicoplast) (NMETMTc)
   S-Adenosyl-L-methionine + N-Methyltyramine => S-Adenosyl-L-homocysteine + H+ + Hordenine  (chloroplast)
   Genes: PBANKA_146280

223. Nitrate reductase(NADPH),mitochondrial (NTRARym)
   H+ + NADPH + Nitrate => H2O + NADP+ + Nitrite  (mitochondria)
   Genes: PBANKA_114340

224. Nitrite Reductase(NADH),mitochondrial (NTRIR2xm)
   5 H+ + 3 NADH + Nitrite => 2 H2O + 3 NAD+ + Ammonium  (mitochondria)
   Genes: PBANKA_061790 or PBANKA_090930

225. Protoporphyrinogen oxidase(anaerobic),mitochondrial (PPPGO3m)
   3 Fumarate + Protoporphyrinogen IX => Protoporphyrin + 3 Succinate  (mitochondria)
   Genes: PBANKA_051220

226. Protoporphyrinogen oxidase(anaerobic),mitochondrial (PPPGO5m)
   3 NAD+ + Protoporphyrinogen IX => 3 H+ + 3 NADH + Protoporphyrin  (mitochondria)
   Genes: PBANKA_051220

227. Protoporphyrinogen oxidase(anaerobic),mitochondrial (PPPGO6m)
   3 NADP+ + Protoporphyrinogen IX => 3 H+ + 3 NADPH + Protoporphyrin  (mitochondria)
   Genes: PBANKA_051220

228. 6-pyruvoyl tetrahydro pterin synthase(6hmhpt forming) (PTHPS2)
   2-Amino-4-hydroxy-6-(erythro-1,2,3-trihydroxypropyl)dihydropteridine triphosphate + H2O => 6-hydroxymethyl dihydropterin + Glycolaldehyde + Inorganic triphosphate  (cytosol)
   Genes: PBANKA_112670

229. 6-pyruvoyl tetrahydro pterin synthase(2ahhmp forming) (PTHPS3)
   2-Amino-4-hydroxy-6-(erythro-1,2,3-trihydroxypropyl)dihydropteridine triphosphate + H2O => 2 Amino 4 hydroxy 6 hydroxymethyl 7 8 dihydropteridine + Glycolaldehyde + Inorganic triphosphate  (cytosol)
   Genes: PBANKA_112670

230. Thioredoxin reductase(Glutathione) (TRDR4m)
   Oxidized glutathione + Reduced thioredoxin <=> 2 Reduced glutathione + Oxidized thioredoxin  (mitochondria)
   Genes: PBANKA_135800

231. Hydrogen peroxide reductase  thioredoxin   mitochondrial (THIORDXm), EC 1.11.1.15, 1.11.1.16
   Hydrogen peroxide + Reduced thioredoxin <=> 2 H2O + Oxidized thioredoxin  (mitochondria)
   Genes: PBANKA_135800 and (PBANKA_122800 or PBANKA_130280 or PBANKA_143080)

232. Undecaprenyl-diphosphate synthase (UDPDPS3)
   7 Isopentenyl diphosphate + Trans,trans,cis-Geranylgeranyl diphosphate => 7 Diphosphate + Undecaprenyl diphosphate  (cytosol)
   Genes: PBANKA_070420

233. Up4Uhydrolase,asymmetrically (UP4UH1)
   H2O + P1,P4-Bis(5-uridyl)tetraphosphate => 2 H+ + UMP + UTP  (cytosol)
   Genes: PBANKA_123530

234. Xp4Xhydrolase,asymmetrically (XP4XH1)
   H2O + P1,P4-Bis(5-xanthosyl)tetraphosphate => 2 H+ + Xanthosine 5'-phosphate + XTP  (cytosol)
   Genes: PBANKA_123530

235. Sphingosine N-acyltransferase (DSAT_pmtcoa)
   Palmitoyl-CoA (n-C16:0CoA) + Sphinganine => CoA + N-(hexadecanoyl)-sphinganine(dihydroceramide) + H+  (cytosol)
   Genes: PBANKA_110780 or PBANKA_103830

236. Dihydroceramide desaturase(plasmodiumfalciparum) (DHCRD1pf_18_0_16_0)
   N-(hexadecanoyl)-sphinganine(dihydroceramide) + NADP+ => N-(hexadecanoyl)-sphing-4-enine + H+ + NADPH  (cytosol)

237. UGCG 18 1 16 0 (UGCG_18_1_16_0)
   N-(hexadecanoyl)-sphing-4-enine + UDPglucose => N-(hexadecanoyl)-1- -glucosyl-sphing-4-enine + H+ + UDP  (cytosol)
   Genes: PBANKA_090740

238. Sphingosine N-acyltransferase (DSAT_stcoa)
   Sphinganine + Stearoyl-CoA (n-C18:0CoA) => CoA + N-(octadecanoyl)-sphinganine + H+  (cytosol)
   Genes: PBANKA_110780 or PBANKA_103830

239. Dihydroceramide desaturase(plasmodiumfalciparum) (DHCRD1pf_18_0_18_0)
   N-(octadecanoyl)-sphinganine + NADP+ => N-(octadecanoyl)-sphing-4-enine + H+ + NADPH  (cytosol)

240. Ceramide glucosyl transferase (UGCG_18_1_18_0)
   N-(octadecanoyl)-sphing-4-enine + UDPglucose => N-(-9Z-octadecanoyl)-1- -glucosyl-sphing-4-enine + H+ + UDP  (cytosol)
   Genes: PBANKA_090740

241. UGCG 18 1 18 0 9z (UGCG_18_1_18_0_9z)
   N-(octadecanoyl)-sphing-4-enine + UDPglucose => N-(octadecanoyl)-1- -glucosyl-sphing-4-enine + H+ + UDP  (cytosol)
   Genes: PBANKA_090740

242. Lignoceric acid activation (FACOAL240i)
   ATP + CoA + Lignoceric acid or tetracosanoicacid C24:0 => AMP + Lignocericyl coenzyme A + Diphosphate  (cytosol)
   Genes: PBANKA_123990 or PBANKA_111870 or PBANKA_010470 or PBANKA_031180 or PBANKA_145330 or PBANKA_0311800

243. Sphingosine N-acyltransferase (DSAT_lignocoa)
   Lignocericyl coenzyme A + Sphinganine => CoA + N-(tetracosanoyl)-sphinganine + H+  (cytosol)
   Genes: PBANKA_110780 or PBANKA_103830

244. Dihydroceramide desaturase(plasmodiumfalciparum) (DHCRD1pf_18_0_24_0)
   N-(tetracosanoyl)-sphinganine + NADP+ => N-(tetracosanoyl)-sphing-4-enine + H+ + NADPH  (cytosol)

245. UGCG 18 1 24 0 (UGCG_18_1_24_0)
   N-(tetracosanoyl)-sphing-4-enine + UDPglucose => N-(tetracosanoyl)-1- -glucosyl-sphing-4-enine + H+ + UDP  (cytosol)
   Genes: PBANKA_090740

246. 1,2-diacyl-sn-glycerolacyl hydrolase(18:1,18:1) (DAGAH181181)
   Diacylglycerol(plasmodium,C18:0,C18:2) + H2O => H+ + 1-monoacyl glycerol(18:1) + Octadecenoate (n-C18:1)  (cytosol)
   Genes: PBANKA_082490 or PBANKA_092180 or PBANKA_101750

247. CADPR (cADPR)
   Cyclic adenosine diphosphate ribose(cADPR) + H2O => ADPribose  (cytosol)

248. FORMYLMETHIONINE-DEFORMYLASE-RXN (FMETDF_1)
   N-formyl-L-methioninate + H2O => Formate + L-Methionine  (cytosol)
   Genes: PBANKA_080930

249. NADPH-u8m (NADPH_u8m)
   H+ + NADPH + Ubiquinone-8 => NADP+ + Ubiquinol-8  (mitochondria)
   Genes: PBANKA_0708600

250. Glycinehydroxymethyltransferase,reversible,apicoplast (GHMT2rc)
   L-Serine + 5,6,7,8-Tetrahydrofolate <=> Glycine + H2O + 5,10-Methylenetetrahydrofolate  (chloroplast)
   Genes: PBANKA_131980 or PBANKA_145020

251. HemeOmonooxygenase(NADP),mitochondrial (HEMEOMOym)
   Heme O + NADPH + O2 => H2O + Heme A + NADP+  (mitochondria)
   Genes: PBANKA_100980

252. Lipoate-ATP adenylate transferase(mitochondrial) (LIPATPTm)
   ATP + Lipoate => Lipoyl-AMP + Diphosphate  (mitochondria)
   Genes: PBANKA_082450 or PBANKA_141310

253. Lipoyl-adenylate protein ligase(mitochondrial) (LIPAMPLm)
   Lipoyl-AMP => AMP + Lipoate (protein bound)  (mitochondria)
   Genes: PBANKA_082450 or PBANKA_141310

254. Lipoyl(octanoyl)transferase(apicoplast) (LIPOCTc)
   H+ + Octanoyl-ACP (n-C8:0ACP) => Acyl carrier protein + Octanoate (protein bound)  (chloroplast)
   Genes: PBANKA_070700

255. Lipoate synthase(apicoplast) (LIPOSc)
   [4Fe-4S] iron-sulfur cluster + 2 S-Adenosyl-L-methionine + H+ + NAD+ + Octanoate (protein bound) => [2Fe-2S] iron-sulfur cluster + 2 5'-Deoxyadenosine + 2 Fe2+ + Lipoate (protein bound) + 2 L-Methionine + NADH  (chloroplast)
   Genes: PBANKA_135750

256. Adenosine tetraphosphate hydrolase (P4AH)
   H2O + Adenosinetetraphosphate => ATP + H+ + Phosphate  (cytosol)
   Genes: PBANKA_103990 or PBANKA_061190

257. Pyruvate dehydrogenase(apicoplast) (PDHapi)
   CoA + NAD+ + Pyruvate => Acetyl-CoA + CO2 + NADH  (chloroplast)
   Genes: PBANKA_050500 and PBANKA_071490 and PBANKA_092380 and PBANKA_131010

258. Phosphoenol pyruvate phosphatase (PGAM1_PhosHydro), EC 3.1.3.60
   H2O + Phosphoenolpyruvate => Phosphate + Pyruvate  (cytosol)
   Genes: PBANKA_071550

259. Superoxide dismutase,lysosome (SPODMl)
   2 H+ + 2 Superoxide anion => Hydrogen peroxide + O2  (lysosome)

260. Succinate dehydrogenase(ubiquinone-8),mitochondrial (SUCD3_u8m)
   FADH2 + Ubiquinone-8 <=> FAD + Ubiquinol-8  (mitochondria)
   Genes: PBANKA_051820 and PBANKA_142880 and PBANKA_010940

261. Carbamoyl-phosphatesynthase(ammonia) (CBPSam_1)
   2 ATP + Bicarbonate + Ammonium => 2 ADP + Carbamoyl phosphate + 2 H+ + Phosphate  (cytosol)
   Genes: PBANKA_140670

262. Protein disulfide-isomerase (DSBCGT_1)
   Protein disulfide isomerase II (oxidized) + 2 Reduced glutathione => Protein disulfide isomerase II (reduced) + Oxidized glutathione  (endoplasmic reticulum)
   Genes: PBANKA_070280 or PBANKA_091430 or PBANKA_136520 or PBANKA_133580 or PBANKA_082030 or PBANKA_092090 or PBANKA_092430

263. Protein disulfide-isomerase (DSBGGT_1)
   Periplasmic disulfide isomerase/thiol-disulphide oxidase (oxidized) + 2 Reduced glutathione => Periplasmic disulfide isomerase/thiol-disulphide oxidase (reduced) + Oxidized glutathione  (endoplasmic reticulum)
   Genes: PBANKA_070280 or PBANKA_091430 or PBANKA_136520 or PBANKA_133580 or PBANKA_082030 or PBANKA_092090 or PBANKA_092430

264. Inositol-polyphosphate multikinase (MI1456PK)
   ATP + 1D myo Inositol 1 4 5 6 tetrakisphosphate => ADP + H+ + 1D myo Inositol 1 3 4 5 6 pentakisphosphate  (cytosol)
   Genes: PBANKA_141460 or PBANKA_133540 or PBANKA_111440

265. Protoporphyrinogen oxidase (PPPGO_mt)
   1.5 O2 + Protoporphyrinogen IX => 3 H2O + Protoporphyrin  (mitochondria)
   Genes: PBANKA_051220

266. Glycerol-3-phosphate acyl transferase(C20:4) (GPAM_pf_20_4)
   C20:4-CoA + Glycerol 3-phosphate => Lysophosphatidic acid(plasmodium,C20:4) + CoA  (cytosol)
   Genes: PBANKA_142850 or PBANKA_141670

267. 1-acylglycerol-3-phosphateO-acyltransferase 1(C20:4,C20:4) (AGPAT1_20_4_20_5)
   Lysophosphatidic acid(plasmodium,C20:4) + C20:4-CoA => CoA + Phosphatidic acid(plasmodium,C20:4,C20:4)  (cytosol)
   Genes: PBANKA_130820

268. Phosphatidatecytidylyl transferase(C20:4,C20:4) (CDS_20_4_20_5)
   CTP + H+ + Phosphatidic acid(plasmodium,C20:4,C20:4) => CDP diacylglycerol(plasmodium,C20:4,C20:4) + Diphosphate  (cytosol)
   Genes: PBANKA_103260

269. Phosphatidic acid phosphatase(C20:4,C20:4) (PPAP_20_4_20_5)
   H2O + Phosphatidic acid(plasmodium,C20:4,C20:4) => Diacylglycerol(plasmodium,C20:4,C20:4) + Phosphate  (cytosol)
   Genes: PBANKA_040180

270. Ethanolamine phospho transferase(C20:4,C20:4) (CEPTE_20_4_20_5)
   CDPethanolamine + Diacylglycerol(plasmodium,C20:4,C20:4) => CMP + H+ + Phosphatidyl ethanolamine(plasmodium,C20:4,C20:4)  (cytosol)
   Genes: PBANKA_112700

271. Diacylglycerol Kinase(C20:4,C20:4) (DAGK_20_4_20_4)
   ATP + Diacylglycerol(plasmodium,C20:4,C20:4) => ADP + H+ + Phosphatidic acid(plasmodium,C20:4,C20:4)  (cytosol)
   Genes: PBANKA_133460 or PBANKA_083120

272. Cardiolipin Synthase,mitochondria (CLPNSm_pf)
   2 Phosphatidyl glycerol(plasmodium) => Cardiolipin(plasmodium) + Glycerol  (mitochondria)
   Genes: PBANKA_010800

273. Delta1-piperideine-2-carboxylate reductase,perixosomal (1PPDCRp_1)
   Delta1-Piperideine-2-carboxylate + H+ + NADH => L-pipecolic acid; piperidine-2-carboxylic acid + NAD+  (cytosol)

274. FRDNPRr NADP (FRDNPRr_NADP)
   Ferredoxin (reduced) 2[4Fe-4S] + NADP+ => Ferredoxin (oxidized) 2[4Fe-4S] + H+ + NADPH  (chloroplast)
   Genes: PBANKA_112210

275. FRDNPRr NAD (FRDNPRr_NAD)
   Ferredoxin (reduced) 2[4Fe-4S] + NAD+ => Ferredoxin (oxidized) 2[4Fe-4S] + H+ + NADH  (chloroplast)
   Genes: PBANKA_112210

276. 3-oxoacyl-[acyl-carrier-protein]reductase(n-C4:0),apicoplast (3OAR40c)
   Acetoacetyl-ACP + H+ + NADPH <=> (3R)-3-Hydroxyacyl-[acyl-carrier protein] + NADP+  (chloroplast)
   Genes: PBANKA_082380

277. 3-hydroxyacyl-[acyl-carrier-protein]dehydratase(n-C4:0),apicoplast (3HAD40c)
   (3R)-3-Hydroxyacyl-[acyl-carrier protein] => But-2-enoyl-[acyl-carrier protein] + H2O  (chloroplast)
   Genes: PBANKA_133820

278. 3-phosphoglycerate phosphatase (3PGP)
   3-Phospho-D-glycerate + H2O => (R)-Glycerate + Phosphate  (cytosol)
   Genes: PBANKA_071550

279. 4-Nitrophenylphosphate phosphatase (4NPHPP)
   4-Nitrophenyl phosphate + H2O => 4-Nitrophenol + Phosphate  (cytosol)
   Genes: PBANKA_142130

280. Sphingomyelin phosphodiesterase 3,neutral membrane(neutral sphingomyelinaseII) (SMPD3pfg_18_1_18_0)
   H2O + N-(octadecanoyl)-sphing-4-enine-1-phosphocholine => Choline phosphate + N-(octadecanoyl)-sphing-4-enine + H+  (golgi apparatus)
   Genes: PBANKA_145310

281. Sphingomyelin synthase (SMSg_18_1_18_0_pchol_16_0_16_0)
   N-(octadecanoyl)-sphing-4-enine + Phosphatidyl choline(plasmodium,C16:0,C16:0) => Diacylglycerol(plasmodium,C16:0,C16:0) + N-(octadecanoyl)-sphing-4-enine-1-phosphocholine  (golgi apparatus)
   Genes: PBANKA_112400 or PBANKA_112390

282. Sphingomyelin synthase (SMSg_18_1_18_0_pchol_16_0_18_1)
   N-(octadecanoyl)-sphing-4-enine + Phosphatidyl choline(plasmodium,C16:0,C18:1) => Diacylglycerol(plasmodium,C16:0,C18:1) + N-(octadecanoyl)-sphing-4-enine-1-phosphocholine  (golgi apparatus)
   Genes: PBANKA_112400 or PBANKA_112390

283. Sphingomyelin synthase (SMSg_18_1_18_0_pchol_16_0_18_0)
   N-(octadecanoyl)-sphing-4-enine + Phosphatidyl choline(plasmodium,C16:0,C18:0) => Diacylglycerol(plasmodium,C16:0,C18:0) + N-(octadecanoyl)-sphing-4-enine-1-phosphocholine  (golgi apparatus)
   Genes: PBANKA_112400 or PBANKA_112390

284. Sphingomyelin synthase (SMSg_18_1_18_0_pchol_18_1_18_1)
   N-(octadecanoyl)-sphing-4-enine + Phosphatidyl choline(plasmodium,C18:1,C18:1) => Diacylglycerol(plasmodium,C18:1,C18:1) + N-(octadecanoyl)-sphing-4-enine-1-phosphocholine  (golgi apparatus)
   Genes: PBANKA_112400 or PBANKA_112390

285. Sphingomyelin synthase (SMSg_18_1_18_0_pchol_18_1_18_2)
   N-(octadecanoyl)-sphing-4-enine + Phosphatidyl choline(plasmodium,C18:1,C18:2) => Diacylglycerol(plasmodium,C18:1,C18:2) + N-(octadecanoyl)-sphing-4-enine-1-phosphocholine  (golgi apparatus)
   Genes: PBANKA_112400 or PBANKA_112390

286. Sphingomyelin synthase (SMSg_18_1_18_0_pchol_18_2_18_2)
   N-(octadecanoyl)-sphing-4-enine + Phosphatidyl choline(plasmodium,C18:2,C18:2) => Diacylglycerol(plasmodium,C18:2,C18:2) + N-(octadecanoyl)-sphing-4-enine-1-phosphocholine  (golgi apparatus)
   Genes: PBANKA_112400 or PBANKA_112390

287. Sphingomyelin phosphodiesterase 3,neutral membrane(neutral sphingomyelinaseII) (SMPD3pfg_18_1_24_0)
   H2O + N-(tetracosanoyl)-sphing-4-enine-1-phosphocholine => Choline phosphate + N-(tetracosanoyl)-sphing-4-enine + H+  (golgi apparatus)
   Genes: PBANKA_145310

288. Sphingomyelin synthase (SMSg_18_1_24_0_pchol_16_0_16_0)
   N-(tetracosanoyl)-sphing-4-enine + Phosphatidyl choline(plasmodium,C16:0,C16:0) => Diacylglycerol(plasmodium,C16:0,C16:0) + N-(tetracosanoyl)-sphing-4-enine-1-phosphocholine  (golgi apparatus)
   Genes: PBANKA_112400 or PBANKA_112390

289. Sphingomyelin synthase (SMSg_18_1_24_0_pchol_16_0_18_1)
   N-(tetracosanoyl)-sphing-4-enine + Phosphatidyl choline(plasmodium,C16:0,C18:1) => Diacylglycerol(plasmodium,C16:0,C18:1) + N-(tetracosanoyl)-sphing-4-enine-1-phosphocholine  (golgi apparatus)
   Genes: PBANKA_112400 or PBANKA_112390

290. Sphingomyelin synthase (SMSg_18_1_24_0_pchol_16_0_18_0)
   N-(tetracosanoyl)-sphing-4-enine + Phosphatidyl choline(plasmodium,C16:0,C18:0) => Diacylglycerol(plasmodium,C16:0,C18:0) + N-(tetracosanoyl)-sphing-4-enine-1-phosphocholine  (golgi apparatus)
   Genes: PBANKA_112400 or PBANKA_112390

291. Sphingomyelin synthase (SMSg_18_1_24_0_pchol_18_1_18_1)
   N-(tetracosanoyl)-sphing-4-enine + Phosphatidyl choline(plasmodium,C18:1,C18:1) => Diacylglycerol(plasmodium,C18:1,C18:1) + N-(tetracosanoyl)-sphing-4-enine-1-phosphocholine  (golgi apparatus)
   Genes: PBANKA_112400 or PBANKA_112390

292. Sphingomyelin synthase (SMSg_18_1_24_0_pchol_18_1_18_2)
   N-(tetracosanoyl)-sphing-4-enine + Phosphatidyl choline(plasmodium,C18:1,C18:2) => Diacylglycerol(plasmodium,C18:1,C18:2) + N-(tetracosanoyl)-sphing-4-enine-1-phosphocholine  (golgi apparatus)
   Genes: PBANKA_112400 or PBANKA_112390

293. Sphingomyelin synthase (SMSg_18_1_24_0_pchol_18_2_18_2)
   N-(tetracosanoyl)-sphing-4-enine + Phosphatidyl choline(plasmodium,C18:2,C18:2) => Diacylglycerol(plasmodium,C18:2,C18:2) + N-(tetracosanoyl)-sphing-4-enine-1-phosphocholine  (golgi apparatus)
   Genes: PBANKA_112400 or PBANKA_112390

294. SMSg 18 1 16 0 pchol 16 0 16 0 (SMSg_18_1_16_0_pchol_16_0_16_0)
   N-(hexadecanoyl)-sphing-4-enine + Phosphatidyl choline(plasmodium,C16:0,C16:0) => Diacylglycerol(plasmodium,C16:0,C16:0) + N-(hexadecanoyl)-sphing-4-enine-1-phosphocholine  (golgi apparatus)
   Genes: PBANKA_112400 or PBANKA_112390

295. SMPD3pfg 18 1 16 0 (SMPD3pfg_18_1_16_0)
   H2O + N-(hexadecanoyl)-sphing-4-enine-1-phosphocholine => Choline phosphate + N-(hexadecanoyl)-sphing-4-enine + H+  (golgi apparatus)
   Genes: PBANKA_145310

296. SMSg 18 1 16 0 pchol 16 0 18 1 (SMSg_18_1_16_0_pchol_16_0_18_1)
   N-(hexadecanoyl)-sphing-4-enine + Phosphatidyl choline(plasmodium,C16:0,C18:1) => Diacylglycerol(plasmodium,C16:0,C18:1) + N-(hexadecanoyl)-sphing-4-enine-1-phosphocholine  (golgi apparatus)
   Genes: PBANKA_112400 or PBANKA_112390

297. SMSg 18 1 16 0 pchol 16 0 18 0 (SMSg_18_1_16_0_pchol_16_0_18_0)
   N-(hexadecanoyl)-sphing-4-enine + Phosphatidyl choline(plasmodium,C16:0,C18:0) => Diacylglycerol(plasmodium,C16:0,C18:0) + N-(hexadecanoyl)-sphing-4-enine-1-phosphocholine  (golgi apparatus)
   Genes: PBANKA_112400 or PBANKA_112390

298. SMSg 18 1 16 0 pchol 18 1 18 1 (SMSg_18_1_16_0_pchol_18_1_18_1)
   N-(hexadecanoyl)-sphing-4-enine + Phosphatidyl choline(plasmodium,C18:1,C18:1) => Diacylglycerol(plasmodium,C18:1,C18:1) + N-(hexadecanoyl)-sphing-4-enine-1-phosphocholine  (golgi apparatus)
   Genes: PBANKA_112400 or PBANKA_112390

299. SMSg 18 1 16 0 pchol 18 1 18 2 (SMSg_18_1_16_0_pchol_18_1_18_2)
   N-(hexadecanoyl)-sphing-4-enine + Phosphatidyl choline(plasmodium,C18:1,C18:2) => Diacylglycerol(plasmodium,C18:1,C18:2) + N-(hexadecanoyl)-sphing-4-enine-1-phosphocholine  (golgi apparatus)
   Genes: PBANKA_112400 or PBANKA_112390

300. SMSg 18 1 16 0 pchol 18 2 18 2 (SMSg_18_1_16_0_pchol_18_2_18_2)
   N-(hexadecanoyl)-sphing-4-enine + Phosphatidyl choline(plasmodium,C18:2,C18:2) => Diacylglycerol(plasmodium,C18:2,C18:2) + N-(hexadecanoyl)-sphing-4-enine-1-phosphocholine  (golgi apparatus)
   Genes: PBANKA_112400 or PBANKA_112390